Pathway: L-histidine degradation into L-glutamate
Organism: Burkholderia cenocepacia (strain HI2424)

Class: Amino-acid degradation

Sub-pathway: N-formimidoyl-L-glutamate from L-histidine
Step 1 of 3: Histidine ammonia-lyase, gene hutH (Bcen2424_2172), UniProt A0K8U6, EC 4.3.1.3
  L-histidine = trans-urocanate + NH4(+) [RHEA:21232]
  Location: Cytoplasm
  Evidence for the pathway: by sequence model
Step 3 of 3: Imidazolonepropionase, gene hutI (Bcen2424_2168), UniProt A0K8U2, EC 3.5.2.7
  4-imidazolone-5-propanoate + H2O = N-formimidoyl-L-glutamate [RHEA:23660]
  Cofactors: Zn(2+), Fe(3+)
  Location: Cytoplasm
  Function: Catalyzes the hydrolytic cleavage of the carbon-nitrogen bond in imidazolone-5-propanoate to yield N-formimidoyl-L-glutamate. It is the third step in the universal histidine degradation pathway.
  Evidence for the pathway: by sequence model
